Drug: Sacubitril (JAN/USAN/INN)
KEGG drug D10225

## Properties
Formula: C24H29NO5
Exact mass: 411.2046
Mol weight: 411.49

## Efficacy
Antihypertensive, Neprilysin inhibitor

## Targets
MME (CD10)

## Pathways of the targets
Renin-angiotensin system (hsa04614)
Hematopoietic cell lineage (hsa04640)

## Class
Cardiovascular agent
DG03345  Neprilysin inhibitor

## Classification
Drug groups > Cardiovascular agent > DG03345  Neprilysin inhibitor
Target-based classification of drugs > Peptidases and inhibitors > Metallo peptidases > Family M13 > MME (CD10)

## Comment
Treatment of cardiovascular disease

## Cross-references
CAS: 149709-62-6
PubChem: 163312256
